Methionine biosynthesis
Organism: Homo sapiens
Source: UniProt keyword, keyword

Members (7):
ADI1, APIP, ENOPH1, MRI1, MTHFD2L, MTR, MTRR